IBTK: pathway-derived functional interactions
Reactome functional interaction network. Organism: Homo sapiens.

IBTK inhibits (-) [inhibition] BLNK, BTK, CD79A, CD79B, LYN, PLCG2, SYK.
IBTK is functionally linked, without direction, to [same reaction] SH3BP5.